CA5BP1 (Homo sapiens): relations recorded in Comparative Toxicogenomics Database

CA5BP1 is affected by Aflatoxin B2 alpha [PMID 30157460]; acetylsalicylic acid [PMID 11906190]; aflatoxin B1 [PMID 27153756, 30157460]; aristolochic acid A [PMID 33212167]; bisphenol A [PMID 31601247]; cisplatin [PMID 27392435]; gold molecular entity [PMID 34973136]; hydrogen peroxide [PMID 18951874]; lead(0) [PMID 19921347]; sunitinib [PMID 31533062]; valproic acid [PMID 29154799].